HSD17B3: pathway-derived functional interactions
Reactome functional interaction network. Organism: Homo sapiens.

HSD17B3 is acted on by [activation] CGA, LHB, POMC.